Possible Homo sapiens genes, matched automatically to the figure's text: ATG12, ATG10, ATG5, ATG7, ATG3, ATG13, ATG101, SNAR-E

Caption: Schematic diagram of the autophagy process. ① Autophagy is regulated by TOR kinase. Inhibition of TOR results in activation of constitutive autophagy, while overexpression of TOR blocks autophagy. Autophagy is initiated by the association of ATG13 and ATG1, together with ATG11 and ATG101, into an active complex. ② Autophagosome formation includes membrane delivery, vesicle nucleation and phagophore expansion and closure. ATG9, with ATG2 and ATG18, is involved in the delivery of lipids to the expanding phagophore. The VPS34 lipid kinase complex generates PI3P decoration, which is accompanied by the conjugation of ATG8 to PE. ATG8 firstly is matured by cleavage of its C-terminal by ATG4, and then is conjugated to PE by E2-like ATG3 and the E3-like ATG12-ATG5-ATG16 complex. ATG8-PE localizes to the autophagosomal membrane for phagophore expansion. ③ Selective autophagy is mediated by interaction of ATG8 with specific autophagic receptors through the AIM domain. Different cell components can be recognized by specific autophagic receptors. For instance, the C1 protein is translocated from the nucleus to the cytoplasm and binds to ATG8 for degradation. The whole chloroplast is ubiquitulated by PUB4 and binds to ATG8. The fragments of chloroplasts are recognized by CHMO1 or ATI1/2 for degradation by RCBs or ATI1/2 decorated plastid bodies. In plants, peroxisomes to be degraded are probably recognized by PEX6 or PEX10, and the ubiquitylated proteasome is recognized by RPN10. ④ The mature autophagosome is transported to the vacuole with the help of FYVE and FYCO proteins and fused with the vacuole to be degraded.
Paper: Autophagy: An Intracellular Degradation Pathway Regulating Plant Survival and Stress Response. Tong Su, et al. Front Plant Sci. 2020;11:164. PMC7058704, F1
Pathway figure: Autophagy process
